Pathway: L-arginine biosynthesis
Organism: Legionella pneumophila (strain Corby)

Class: Amino-acid biosynthesis

Sub-pathway: L-arginine from L-ornithine and carbamoyl phosphate
Step 2 of 3: Argininosuccinate synthase, gene argG (LPC_2852), UniProt A5IHA3, EC 6.3.4.5
  L-citrulline + L-aspartate + ATP = 2-(N(omega)-L-arginino)succinate + AMP + diphosphate + H(+) [RHEA:10932]
  Location: Cytoplasm
  Evidence for the pathway: by sequence model
Step 3 of 3: Argininosuccinate lyase, gene argH (LPC_2851), UniProt A5IHA2, EC 4.3.2.1
  2-(N(omega)-L-arginino)succinate = fumarate + L-arginine [RHEA:24020]
  Location: Cytoplasm
  Evidence for the pathway: by sequence model
